Reaction: L-Leucine + O2 <-> Unknown + H2O2 (SABIO-RK)
MetaNetX Reaction: MNXR133661

Rattus norvegicus: (S)-2-hydroxy-acid oxidase (EC 1.1.3.15), Hao2 (Q07523). Source: Rat kidney L-2-hydroxyacid oxidase. Structural and mechanistic comparison with flavocytochrome b2 from baker's yeast (PMID 3061453).
  - L-Leucine + O2 => Unknown + H2O2; tissue kidney; pH 7.5, 30 °C; Km(L-Leucine) 0.006 ± 0.002 M, Vmax 8.334e-06 ± 1.667e-06 katal g^-1